3-O-(beta-D-GlcA-(1->3)-beta-D-Gal-(1->3)-beta-D-Gal-(1->4)-beta-D-Xyl)-L-seryl-[protein] (cpd42294) in ModelSEED biochemistry

Formed in:
- UDPglucuronate + 3-O-(beta-D-galactosyl-(1->3)-beta-D-galactosyl-(1->4)-beta-D-xylosyl)-L-seryl-[protein] <=> UDP + H+ + 3-O-(beta-D-GlcA-(1->3)-beta-D-Gal-(1->3)-beta-D-Gal-(1->4)-beta-D-Xyl)-L-seryl-[protein] (rxn49601)
- H2O + 3-O-[beta-D-GlcA-(1->3)-beta-D-Gal-(1->3)-beta-D-Gal-(1->4)-beta-D-2-O-P-Xyl]-L-seryl-[protein] <=> Phosphate + 3-O-(beta-D-GlcA-(1->3)-beta-D-Gal-(1->3)-beta-D-Gal-(1->4)-beta-D-Xyl)-L-seryl-[protein] (rxn54112)
Consumed in:
- UDP-N-acetylglucosamine + 3-O-(beta-D-GlcA-(1->3)-beta-D-Gal-(1->3)-beta-D-Gal-(1->4)-beta-D-Xyl)-L-seryl-[protein] <=> UDP + H+ + 3-O-(alpha-D-GlcNAc-(1->4)-beta-D-GlcA-(1->3)-beta-D-Gal-(1->3)-beta-D-Gal-(1->4)-beta-D-Xyl)-L-seryl-[protein] (rxn49043)
- UDP-GalNAc + 3-O-(beta-D-GlcA-(1->3)-beta-D-Gal-(1->3)-beta-D-Gal-(1->4)-beta-D-Xyl)-L-seryl-[protein] <=> UDP + H+ + 3-O-(beta-D-GalNAc-(1->4)-beta-D-GlcA-(1->3)-beta-D-Gal-(1->3)-beta-D-Gal-(1->4)-beta-D-Xyl)-L-seryl-[protein] (rxn49550)